Organism: Acholeplasma laidlawii (strain PG-8A)

Sub-pathway: L-seryl-tRNA(Sec) from L-serine and tRNA(Sec)
Step 1 of 1: Serine--tRNA ligase, gene serS (ACL_0009), UniProt A9NE72, EC 6.1.1.11
  tRNA(Ser) + L-serine + ATP = L-seryl-tRNA(Ser) + AMP + diphosphate + H(+) [RHEA:12292]
  tRNA(Sec) + L-serine + ATP = L-seryl-tRNA(Sec) + AMP + diphosphate + H(+) [RHEA:42580]
  Location: Cytoplasm
  Evidence for the pathway: by sequence model

Pathway: selenocysteinyl-tRNA(Sec) biosynthesis (aminoacyl-trna biosynthesis) in Acholeplasma laidlawii (strain PG-8A).
